Cc2d1a (MGI:MGI:2384831)
GO-CAM causal activity model. Organism: Mus musculus.

Annotated activities:
- Cc2d1a has DNA-binding transcription repressor activity, RNA polymerase II-specific; input Htr1a [PMID 21155902]
- Cc2d1a has RNA polymerase II cis-regulatory region sequence-specific DNA binding; input Htr1a [PMID 21155902]
- Cc2d1a acts causally upstream of or within negative regulation of transcription by RNA polymerase II (input Htr1a) [PMID 21155902]
Other statements:
- Cc2d1a (located in nucleus) [GO_REF:0000008]